Ubiquinone biosynthesis in Yersinia pseudotuberculosis serotype I (strain IP32953)

Class: Cofactor biosynthesis

Member: 4-hydroxybenzoate octaprenyltransferase, gene ubiA (YPTB0367), UniProt Q66FH0, EC 2.5.1.39
  all-trans-octaprenyl diphosphate + 4-hydroxybenzoate = 4-hydroxy-3-(all-trans-octaprenyl)benzoate + diphosphate [RHEA:27782]
  Cofactors: Mg(2+)
  Location: Cell inner membrane; Multi-pass membrane protein
  Function: Catalyzes the prenylation of para-hydroxybenzoate (PHB) with an all-trans polyprenyl group. Mediates the second step in the final reaction sequence of ubiquinone-8 (UQ-8) biosynthesis, which is the condensation of the polyisoprenoid side chain with PHB, generating the first membrane-bound Q intermediate 3-octaprenyl-4-hydroxybenzoate.
  Evidence for the pathway: by sequence model
Member: Chorismate pyruvate-lyase, gene ubiC (YPTB0366), UniProt Q66FH1, EC 4.1.3.40
  chorismate = 4-hydroxybenzoate + pyruvate [RHEA:16505]
  Location: Cytoplasm
  Evidence for the pathway: by sequence model
Member: 3-octaprenyl-4-hydroxybenzoate carboxy-lyase, gene ubiD (YPTB0264), UniProt Q66FS1, EC 4.1.1.98
  a 4-hydroxy-3-(all-trans-polyprenyl)benzoate + H(+) = a 2-(all-trans-polyprenyl)phenol + CO2 [RHEA:41680]
  Cofactors: prenylated FMN, Mn(2+)
  Location: Cell membrane; Peripheral membrane protein
  Function: Catalyzes the decarboxylation of 3-octaprenyl-4-hydroxy benzoate to 2-octaprenylphenol, an intermediate step in ubiquinone biosynthesis.
  Evidence for the pathway: by sequence model
Member: Ubiquinone/menaquinone biosynthesis C-methyltransferase UbiE, gene ubiE (YPTB0255), UniProt Q66FT0, EC 2.1.1.163, 2.1.1.201
  a 2-demethylmenaquinol + S-adenosyl-L-methionine = a menaquinol + S-adenosyl-L-homocysteine + H(+) [RHEA:42640]
  a 2-methoxy-6-(all-trans-polyprenyl)benzene-1,4-diol + S-adenosyl-L-methionine = a 5-methoxy-2-methyl-3-(all-trans-polyprenyl)benzene-1,4-diol + S-adenosyl-L-homocysteine + H(+) [RHEA:28286]
  Function: Methyltransferase required for the conversion of demethylmenaquinol (DMKH2) to menaquinol (MKH2) and the conversion of 2-polyprenyl-6-methoxy-1,4-benzoquinol (DDMQH2) to 2-polyprenyl-3-methyl-6-methoxy-1,4-benzoquinol (DMQH2).
  Evidence for the pathway: by sequence model
Member: Ubiquinone biosynthesis O-methyltransferase, gene ubiG (YPTB1255), UniProt Q66CZ4, EC 2.1.1.222, 2.1.1.64
  a 3-demethylubiquinol + S-adenosyl-L-methionine = a ubiquinol + S-adenosyl-L-homocysteine + H(+) [RHEA:44380]
  a 3-(all-trans-polyprenyl)benzene-1,2-diol + S-adenosyl-L-methionine = a 2-methoxy-6-(all-trans-polyprenyl)phenol + S-adenosyl-L-homocysteine + H(+) [RHEA:31411]
  Evidence for the pathway: by sequence model
Regulator: Probable protein kinase UbiB, gene ubiB (YPTB0257), UniProt Q66FS8, EC 2.7.-.-
  Location: Cell inner membrane; Single-pass membrane protein
  Function: Is probably a protein kinase regulator of UbiI activity which is involved in aerobic coenzyme Q (ubiquinone) biosynthesis.
